smyhc1 (ZFIN:ZDB-GENE-030131-271)
Organism: Danio rerio
Type: Gene Ontology causal activity model

Annotated activities:
- smyhc1 acts causally upstream of or within skeletal muscle thin filament assembly [mutant phenotype: PMID 20049323]
- smyhc1 acts causally upstream of or within slow-twitch skeletal muscle fiber contraction [genetic interaction: PMID 22075003]
- smyhc1 acts causally upstream of or within striated muscle myosin thick filament assembly [mutant phenotype: PMID 20049323]